Organism: Komagataeibacter xylinus (Gluconacetobacter xylinus)

Member: Cellulose synthase 1, gene acsAB, UniProt P0CW87, EC 2.4.1.12
  [(1->4)-beta-D-glucosyl](n) + UDP-alpha-D-glucose = [(1->4)-beta-D-glucosyl](n+1) + UDP + H(+) [RHEA:19929]
  Cofactors: Mg(2+)
  Regulation: Activated by c-di-GMP.
  Location: Cell inner membrane; Multi-pass membrane protein
  Function: Bifunctional protein comprised of a catalytic subunit and a regulatory subunit. The catalytic subunit of cellulose synthase polymerizes uridine 5'-diphosphate glucose to cellulose in a processive way. The thick cellulosic mats generated by this enzyme probably provide a specialized protective environment to the bacterium. The regulatory subunit binds bis-(3'-5') cyclic diguanylic acid (c-di-GMP).
Member: Cellulose synthase operon protein C, gene acsC, UniProt P37718
  Location: Cell outer membrane; Peripheral membrane protein
  Function: Required for maximal bacterial cellulose synthesis. It may be involved in the formation of a membrane complex for extrusion of the cellulose product.
Member: Cellulose synthase operon protein D, gene acsD, UniProt P37719
  Function: May have a major role in the perfection of crystallization, involved either in the pore structure itself or in the organization of the pores within the linear array of terminal synthesizing complexes (TCs).
Member: Cellulose synthase catalytic subunit [UDP-forming], gene bcsA, UniProt P19449, EC 2.4.1.12
  [(1->4)-beta-D-glucosyl](n) + UDP-alpha-D-glucose = [(1->4)-beta-D-glucosyl](n+1) + UDP + H(+) [RHEA:19929]
  Cofactors: Mg(2+)
  Regulation: Activated by bis-(3'-5') cyclic diguanylic acid (c-di-GMP).
  Location: Cell inner membrane; Multi-pass membrane protein
  Function: Catalytic subunit of cellulose synthase. It polymerizes uridine 5'-diphosphate glucose to cellulose in a processive way. The thick cellulosic mats generated by this enzyme probably provide a specialized protective environment to the bacterium. Binds c-di-GMP with a dissociation constant of 30 uM.
Member: Putative cellulose synthase 2, gene bcsABII-A, UniProt Q9RBJ2, EC 2.4.1.12
  [(1->4)-beta-D-glucosyl](n) + UDP-alpha-D-glucose = [(1->4)-beta-D-glucosyl](n+1) + UDP + H(+) [RHEA:19929]
  Location: Cell inner membrane; Multi-pass membrane protein
Member: Putative cellulose synthase 3, gene bcsABII-B, UniProt Q9WX75, EC 2.4.1.12
  [(1->4)-beta-D-glucosyl](n) + UDP-alpha-D-glucose = [(1->4)-beta-D-glucosyl](n+1) + UDP + H(+) [RHEA:19929]
  Location: Cell inner membrane; Multi-pass membrane protein
Member: Cellulose synthase 1 catalytic subunit [UDP-forming], gene bcsAI, UniProt Q9WX61, EC 2.4.1.12
  [(1->4)-beta-D-glucosyl](n) + UDP-alpha-D-glucose = [(1->4)-beta-D-glucosyl](n+1) + UDP + H(+) [RHEA:19929]
  Cofactors: Mg(2+)
  Regulation: Activated by bis-(3'-5') cyclic diguanylic acid (c-di-GMP).
  Location: Cell inner membrane; Multi-pass membrane protein
  Function: Catalytic subunit of cellulose synthase. It polymerizes uridine 5'-diphosphate glucose to cellulose. The thick cellulosic mats generated by this enzyme probably provide a specialized protective environment to the bacterium (By similarity).
Member: Cyclic di-GMP-binding protein, gene bcsB, UniProt P37716
  Location: Cell inner membrane; Single-pass type I membrane protein
  Function: Binds the cellulose synthase activator, bis-(3'-5') cyclic diguanylic acid (c-di-GMP).
Member: Cyclic di-GMP-binding protein, gene bcsBI, UniProt Q9WX62
  Location: Cell inner membrane; Single-pass type I membrane protein
  Function: Binds the cellulose synthase activator, bis-(3'-5') cyclic diguanylic acid (c-di-GMP).
Member: Cellulose synthase operon protein C, gene bcsC, UniProt P19450
  Location: Cell outer membrane; Peripheral membrane protein
  Function: Required for maximal bacterial cellulose synthesis. It may be involved in the formation of a membrane complex for extrusion of the cellulose product.
Member: Cellulose synthase 1 operon protein C, gene bcsCI, UniProt Q9WX63
  Location: Cell outer membrane; Peripheral membrane protein
  Function: Required for maximal bacterial cellulose synthesis. It may be involved in the formation of a membrane complex for extrusion of the cellulose product (By similarity).
Member: Cellulose synthase 2 operon protein C, gene bcsCII, UniProt Q9WX71
  Location: Cell outer membrane; Peripheral membrane protein
  Function: Required for maximal bacterial cellulose synthesis.
Member: Cellulose synthase operon protein D, gene bcsD, UniProt P0DTX0
  Function: May have a major role in the perfection of crystallization, involved either in the pore structure itself or in the organization of the pores within the linear array of terminal synthesizing complexes (TCs).
Member: Cellulose synthase operon protein D, gene bcsDI, UniProt Q9WX64
  Function: May have a major role in the perfection of crystallization, involved either in the pore structure itself or in the organization of the pores within the linear array of terminal synthesizing complexes (TCs).
Member: Protein BcsX, gene bcsX, UniProt Q9WX69
Member: Putative membrane-bound transacylase BcsY, gene bcsY, UniProt Q9WX70, EC 2.3.-.-
  Location: Cell inner membrane; Multi-pass membrane protein
  Function: May acylate a glucose moiety into cellulose fibrils, in cooperation with BcsABII and BcsCII.

Pathway: bacterial cellulose biosynthesis (glycan metabolism) in Komagataeibacter xylinus (Gluconacetobacter xylinus).
